Relations of Homo sapiens TGIF2P1 in Comparative Toxicogenomics Database, through Pathway Commons

TGIF2P1 is affected by aristolochic acid A [PMID 33212167].